# OSTF1
Organism: Homo sapiens
Identifier: Q92882
Protein name: Osteoclast-stimulating factor 1

Regulation collected from pathway and interaction resources:
- RPS6KA1 (Ribosomal protein S6 kinase alpha-1) inhibits OSTF1 [PhosphoSite, SIGNOR, Sparser, iPTMnet; PMID 21501342, 27502487]
- SRC (Proto-oncogene tyrosine-protein kinase Src) activates OSTF1 [Adhesome, Wang; PMID 15135048]
- AR (Androgen receptor) regulates transcription of OSTF1 [HTRIdb; PMID 20610535]
- FOXP3 (Forkhead box protein P3) regulates transcription of OSTF1 [HTRIdb; PMID 20554955]
- hsa-miR-429 targets the mRNA of OSTF1 [miRTarBase; PMID 22940129]
- Phosphorylation at Ser202 by RPS6KA1 [PhosphoSite, SIGNOR, Sparser; PMID 27502487, 21501342]
- Binding partners, no direction known: CBL [Adhesome, HPRD, Wang; PMID 15135048]; KLHL42 [HINT, HuRI; PMID 33961781]; RP2 [HINT, HuRI; PMID 33961781]; SMN1 [DOMINO, HPRD, Lit-BM-17, SPIKE; PMID 11551898, 16189514]

Intercellular roles and location: ecm, extracellular, intracellular, intracellular intercellular related